4-fluoromuconolactone lyase (decyclizing)
KEGG reaction R08116

[Equation]
3-Fluoro-cis,cis-muconate <=> 4-Fluoromuconolactone

[Compounds]
  3-Fluoro-cis,cis-muconate (C16474, C6H5FO4)
  4-Fluoromuconolactone (C16476, C6H5FO4)

[Substrate-product pairs]
  3-Fluoro-cis,cis-muconate / 4-Fluoromuconolactone (RC01108)

[Pathways]
  Fluorobenzoate degradation (map00364)
  Metabolic pathways (map01100)
  Microbial metabolism in diverse environments (map01120)

[Enzymes]
  muconate cycloisomerase (EC 5.5.1.1)

[Orthologs]
  muconate cycloisomerase (catB, K01856)
